21S rRNA (GM2251-2'-O)-methyltransferase
KEGG ortholog K15507
Symbol: MRM1, PET56
EC: 2.1.1.-

Functional classification
  KEGG Orthology (KO) > Brite Hierarchies > Protein families: genetic information processing > Ribosome biogenesis
  Ribosome biogenesis > Eukaryotic type > Other ribosome biogenesis factors

Genes in model organisms
  Homo sapiens (human): MRM1
  Mus musculus (house mouse): Mrm1
  Caenorhabditis elegans (nematode): Y45F3A.9
  Saccharomyces cerevisiae (budding yeast): MRM1
  Arabidopsis thaliana (thale cress): AT2G19870
  Rattus norvegicus (rat): Mrm1
  Danio rerio (zebrafish): mrm1
  Schizosaccharomyces pombe (fission yeast): mrm1
  Oryza sativa japonica (Japanese rice): 4326542

Cross-references
  COG: COG0566

References
  Sirum-Connolly K and Mason TL. Functional requirement of a site-specific ribose methylation in ribosomal RNA. Science 262:1886-9 (1993) PMID:8266080
